Pathway figure: TGFB signaling pathway
Paper: TGFβ and the Tumor Microenvironment in Colorectal Cancer. Maximilian J. Waldner, et al. Cells. 2023 Apr;12(8). PMC10137236, F1
Possible Homo sapiens genes, matched automatically to the figure's text: SMAD4, SMAD7, SMAD2, SMAD3, TGFBR1

Caption: TGFβ signaling pathway. Following the release from the large latent complex (LLP), TGFβ dimers binds to the heteromeric TGFβ receptor, which consists of type I and type II receptors (such as TGFβRI and TGFβII). Within canonical signaling, this results in receptor phosphorylation with the subsequent activation of the receptor activated SMAD molecules (R-SMADs), such as SMAD2 or SMAD3. Phosphorylated R-SMADs form a heteromeric complex with SMAD4, which translocates to the nucleus and induces the transcription of target genes. Inhibitory SMADs (I-SMADs) such as SMAD7 can inhibit TGFβ signaling at several points. In non-canonical TGFβ signaling, TGFβ receptor activation results in the activation of mitogen-activated protein kinase (MAPK), extracellular signal-regulated kinase (ERK), phosphatidylinositol-3 kinase (PI3K)/Akt, TGFβ-activated kinase-1 (TAK1) pathways, and others. The figure has been adapted from [9].
